Organism: Cyclocybe aegerita AAE3_06595
Core enzymes: TC (Class1)

Genes, in cluster order
- agr1 (QGA30877.1; 346 aa, +): terpene synthase Agr1

References: PMID 32233445, doi:10.1021/acschembio.0c00155

The cluster makes delta-cadinene (FunBGCs FBGC00452).